RHEA:68940: tellurite(in) + Na(+)(in) = tellurite(out) + Na(+)(out)

Left side:
- tellurite (inside): CHEBI:30477; formula O3Te, charge -2; SMILES O=[Te]([O-])[O-]
- Na(+) [sodium(1+)] (inside): CHEBI:29101; formula Na, charge 1; SMILES [Na+]
Right side:
- tellurite (outside): CHEBI:30477; formula O3Te, charge -2; SMILES O=[Te]([O-])[O-]
- Na(+) [sodium(1+)] (outside): CHEBI:29101; formula Na, charge 1; SMILES [Na+]
Reaction SMILES (left to right): O=[Te]([O-])[O-].[Na+]>>O=[Te]([O-])[O-].[Na+]
Status: approved, transport across a membrane, chemically balanced.
Cross-references: EcoCyc TRANS-RXN0-576; MetaCyc TRANS-RXN0-576

Literature: PMID:26211961, PMID:19966028
